One lipid class (a kind of Glycerophosphoethanolamine), from SwissLipids.
SMILES: OC[C@@H](O)COP([O-])(=O)OCCNC([*])=O

This is sn-glycero-3-phospho-N-acylethanolamine.